Organism: Rickettsia slovaca (strain 13-B)

Sub-pathway: isocitrate from oxaloacetate
Step 1 of 2: Citrate synthase, gene gltA (Rsl_1491), UniProt Q59776, EC 2.3.3.16
  oxaloacetate + acetyl-CoA + H2O = citrate + CoA + H(+) [RHEA:16845]

Pathway: tricarboxylic acid cycle (carbohydrate metabolism) in Rickettsia slovaca (strain 13-B).
